Polynucleotide (cpd11674) in ModelSEED biochemistry

formula C15H23O16P2R3, charge -2, mass 524.0

KEGG C00419

Formed in:
- H2O + 3'-Phosphopolynucleotide <=> Phosphate + Polynucleotide (rxn06142, EC 3.1.3.32)
- H2O + 5'-Phosphopolynucleotide <=> Phosphate + Polynucleotide (rxn06143, EC 3.1.3.33)
- H2O + 7-Methylguanosine 5'-triphospho-5'-polynucleotide <=> 7-Methylguanosine 5'-phosphate + Polynucleotide (rxn06668, EC 3.6.1.59)